Adenosine deaminase-like protein (gene ADAL, UniProt Q6DHV7, HMDBP12185); also called Adenosine deaminase-like protein isoform 1, N6-mAMP deaminase, N6-methyl-AMP aminohydrolase, HsMAPDA

Organism: Homo sapiens
EC: 3.5.4.-
Specific function: Catalyzes the hydrolysis of the free cytosolic methylated adenosine nucleotide N(6)-methyl-AMP (N6-mAMP) to produce inositol monophosphate (IMP) and methylamine (PubMed:21755941, PubMed:29884623). Is required for the catabolism of cytosolic N6-mAMP, which is derived from the degradation of mRNA containing N6-methylated adenine (m6A) (PubMed:21755941, PubMed:29884623). Catalyzes the removal of different alkyl groups not only from N6-substituted purine or 2-aminopurine nucleoside monophosphates but also from O6-substituted compounds in vitro (PubMed:21755941).
Domains: A_deaminase (PF00962)

Associated metabolites
2-Aminopurine

Gene Ontology
Biological process: nucleotide metabolic process; drug metabolic process; adenosine catabolic process; inosine biosynthetic process; purine-containing compound salvage
Cellular component: cytosol
Molecular function: N6-mAMP deaminase activity; adenosine deaminase activity; metal ion binding

References
PMID 14702039, PMID 15489334, PMID 16572171, PMID 21755941, PMID 29884623